cob(I)alamin-[corrinoid adenosyltransferase] + ATP = apo-[corrinoid adenosyltransferase] + adenosylcob(III)alamin + triphosphate
Rhea reaction RHEA:56796

Left side:
- cob(I)alamin-[corrinoid adenosyltransferase]: GENERIC:14744; reactive part cob(I)alamin (CHEBI:60488); reactive part an L-alpha amino acid residue (CHEBI:83228)
- ATP [ATP(4−)]: CHEBI:30616; formula C10H12N5O13P3, charge -4; SMILES Nc1ncnc2c1ncn2[C@@H]1O[C@H](COP(=O)([O-])OP(=O)([O-])OP(=O)([O-])[O-])[C@@H](O)[C@H]1O
Right side:
- apo-[corrinoid adenosyltransferase]: GENERIC:14743; reactive part an L-alpha amino acid residue (CHEBI:83228)
- adenosylcob(III)alamin [cobamamide]: CHEBI:18408; formula C72H100CoN18O17P, charge 0; SMILES CC1=C2N3[C@@H]4[C@H](CC(N)=O)[C@@]2(C)CCC(=O)NC[C@@H](C)OP(=O)([O-])O[C@H]2[C@@H](O)[C@H](O[C@@H]2CO)n2c[n+](c5cc(C)c(C)cc52)[Co-3]325(C[C@H]3O[C@@H](n6cnc7c(N)ncnc76)[C@H](O)[C@@H]3O)[N+]3=C1[C@@H](CCC(N)=O)C(C)(C)C3=CC1=[N+]2C(=C(C)C2=[N+]5[C@]4(C)[C@@](C)(CC(N)=O)[C@@H]2CCC(N)=O)[C@@](C)(CC(N)=O)[C@@H]1CCC(N)=O
- triphosphate [triphosphate(5−)]: CHEBI:18036; formula O10P3, charge -5; SMILES O=P([O-])([O-])OP(=O)([O-])OP(=O)([O-])[O-]
Reaction SMILES (left to right): [H][C@]12[C@H](CC(N)=O)[C@@]3(C)CCC(=O)NC[C@@H](C)OP(=O)([O-])O[C@H]4[C@@H](O)[C@H](O[C@@H]4CO)N4/C=[N+](\C5=CC(C)=C(C)C=C54)[Co-4]456N1/C3=C(/C)C1=[N+]4/C(=C\C3=[N+]5/C(=C(/C)C4=[N+]6[C@]2(C)[C@@](C)(CC(N)=O)[C@@H]4CCC(N)=O)[C@@](C)(CC(N)=O)[C@@H]3CCC(N)=O)C(C)(C)[C@@H]1CCC(N)=O.*N[C@@H](*)C(*)=O.NC1=NC=NC2=C1N=CN2[C@@H]1O[C@H](COP(=O)([O-])OP(=O)([O-])OP(=O)([O-])[O-])[C@@H](O)[C@H]1O>>*N[C@@H](*)C(*)=O.[H][C@]12[C@H](CC(N)=O)[C@@]3(C)CCC(=O)NC[C@@H](C)OP(=O)([O-])O[C@H]4[C@@H](O)[C@H](O[C@@H]4CO)N4/C=[N+](\C5=CC(C)=C(C)C=C54)[Co-3]456(C[C@H]7O[C@@H](N8/C=N\C9=C8N=CN=C9N)[C@H](O)[C@@H]7O)N1C3=C(C)C1=[N+]4/C(=C\C3=[N+]5/C(=C(/C)C4=[N+]6[C@]2(C)[C@@](C)(CC(N)=O)[C@@H]4CCC(N)=O)[C@@](C)(CC(N)=O)[C@@H]3CCC(N)=O)C(C)(C)[C@@H]1CCC(N)=O.O=P([O-])([O-])OP(=O)([O-])OP(=O)([O-])[O-]
Status: approved, chemically balanced.
Cross-references: EcoCyc RXN-19335; MetaCyc RXN-19335
Comment: RHEA:56796 part-of RHEA:28671 RHEA:56796 part of RHEA:66828

Enzymes curated in Swiss-Prot (5 proteins, 5 organisms):
- Bos taurus (Bovine): MMAB, Corrinoid adenosyltransferase MMAB (Q58D49; physiological direction left-to-right; experimental; PMID:12514191)
- Homo sapiens (Human): MMAB, Corrinoid adenosyltransferase MMAB (Q96EY8; physiological direction left-to-right; experimental; PMID:12514191)
- Salmonella typhimurium (strain LT2 / SGSC1412 / ATCC 700720): pduO, Corrinoid adenosyltransferase PduO (Q8ZNR5; experimental; PMID:15547259, PMID:27446048, PMID:11160088)
- Citrobacter freundii: pduO, Corrinoid adenosyltransferase PduO (B1VB74; by similarity)
- Mus musculus (Mouse): Mmab, Corrinoid adenosyltransferase MMAB (Q9D273; physiological direction left-to-right; by similarity)

Literature: PMID:5946606, PMID:19933577, PMID:11148030, PMID:7860601, PMID:10894741, PMID:11408479
